EC 3.1.3.83: D-glycero-alpha-D-manno-heptose-1,7-bisphosphate 7-phosphatase

Class: Hydrolases (EC 3.-.-.-) > Acting on ester bonds (EC 3.1.-.-) > Phosphoric monoester hydrolases (EC 3.1.3.-)
Reaction catalysed:
- D-glycero-alpha-D-manno-heptose 1,7-bisphosphate + H2O = D-glycero-alpha-D-manno-heptose 1-phosphate + phosphate
Rhea reactions: D-glycero-alpha-D-manno-heptose 1,7-bisphosphate + H2O = D-glycero-alpha-D-manno-heptose 1-phosphate + phosphate (RHEA:28522)
Comments:
- The enzyme is involved in biosynthesis of GDP-D-glycero-alpha-D-manno-heptose, which is required for assembly of S-layer glycoprotein in some Gram-positive bacteria.
- The in vitro catalytic efficiency of the enzyme from Bacteroides thetaiotaomicron is 6-fold higher with the alpha-anomer than with the beta-anomer.
Cofactors recorded on its proteins: Mg(2+) (8), Zn(2+) (7)
Pathways recorded on its proteins:
- Nucleotide-sugar biosynthesis; GDP-D-glycero-alpha-D-manno-heptose biosynthesis; GDP-D-glycero-alpha-D-manno-heptose from D-glycero-alpha-D-manno-heptose 7-phosphate (9)
- Capsule biogenesis; capsule polysaccharide biosynthesis (3)
- Cell surface structure biogenesis; S-layer biogenesis (1)
- Nucleotide-sugar biosynthesis; ADP-L-glycero-beta-D-manno-heptose biosynthesis; ADP-L-glycero-beta-D-manno-heptose from D-glycero-beta-D-manno-heptose 7-phosphate (1)
- Bacterial outer membrane biogenesis; LOS core biosynthesis (1)

Swiss-Prot proteins (9 in 9 organisms):
- Aneurinibacillus thermoaerophilus: gmhB (Q9AGY5)
- Bacteroides thetaiotaomicron (strain ATCC 29148 / DSM 2079 / JCM 5827 / CCUG 10774 / NCTC 10582 / VPI-5482 / E50): gmhB (Q8AAI7)
- Burkholderia mallei (strain ATCC 23344): gmhB (Q9AI34)
- Campylobacter jejuni subsp. jejuni serotype O:2 (strain ATCC 700819 / NCTC 11168): gmhB (Q6TG07)
- Clostridium acetobutylicum (strain ATCC 824 / DSM 792 / JCM 1419 / IAM 19013 / LMG 5710 / NBRC 13948 / NRRL B-527 / VKM B-1787 / 2291 / W): gmhB (Q97EQ5)
- Mycobacterium bovis (strain ATCC BAA-935 / AF2122/97): gmhB (Q7U2U1)
- Mycobacterium tuberculosis (strain ATCC 25618 / H37Rv): gmhB (P9WMV3)
- Mycobacterium tuberculosis (strain CDC 1551 / Oshkosh): gmhB (P9WMV2)
- Photorhabdus laumondii subsp. laumondii (strain DSM 15139 / CIP 105565 / TT01) (Photorhabdus luminescens subsp. laumondii): gmhB2 (Q7MY63)
